# ANG-TUBB4B complex

Organism: Homo sapiens
Source: CORUM
Cell line: human umbilical vein cell line EA.hy926
Purification: coimmunoprecipitation; western blot; Identification by mass spectrometry
Reference: PMID 28777577

Human angiogenin (hAng) is a member of the ribonuclease A superfamily and a potent inducer of neovascularization. The protein is also involved in many physiological processes, such as pregnancy, by promoting normal vascular development, as well as innate immunity by presenting antibacterial and antiviral activity. It was found to interact with the cytoplasmic tubulin TUBB4B (PMID: 28777577). TUBB4B is responsible for the maintenance of microtubule stability (PMID: 35240325).

Subunits (2):
- ANG (angiogenin): Angiogenin
- TUBB4B (tubulin beta 4B class IVb): Tubulin beta-4B chain

Functions: vasculogenesis; RNA nuclease activity; beta-tubulin binding
Disease: hAng has been associated with amyotrophic lateral sclerosis (ALS) and Parkinson’s disease, revealing that it plays a role in neural development (PMID: 28777577). TUBB4B gene mutations in Leber phenotype of congenital amaurosis syndrome have been found to be associated with early-onset deafness (PMID: 35240325).
